iEcHS_1320: Transport Outer Membrane
Organism: Escherichia coli HS
1 reaction and 5 genes.

1. Salmochelin S4 Fe III transport via ton system extracellular
   H+ [periplasm] + Salmochelin-S4-Fe-III [extracellular space] -> H+ [cytosol] + Salmochelin-S4-Fe-III [periplasm]
   Genes: (fepA or cirA) and (tonB and exbD and exbB)